Organism: Rattus norvegicus
Source: CORUM
Cell line: INS-1E cells
Purification: electrophoretic mobility supershift assay
Reference: PMID 16556731

Subunits (1):
- Rela (RELA proto-oncogene, NF-kB subunit): Protein Rela

Complex: p65-p65 Nf(kappa)B complex
The results suggest that in INS-1E (beta cell line) cells the cytokines IL-1-beta or TNF-alpha induce a complex preferentially constituted by p65 homodimers, with a minor contribution by the p65/p50 heterodimer. The results further show that cytokine induced NF(kappa)B activation in insulin-producing cells is more intense and sustained than in fibroblasts.
Synonyms: NF-kappa-B p65 subunit homodimer, Il-1-beta induced p65-p65 Nf(kappa)B complex, Il-1-beta induced
Functions: positive regulation of transcription, DNA-templated; DNA binding; I-kappaB kinase/NF-kappaB signaling
Disease: In pancreatic beta cells the cytokine induced p65-p65 Nf(kappa)B complex is involved in Diabetes mellitus, type I.
